Increased, recruitment of inflammatory cells leads to Increase in inflammation
Key event relationship 2903, AOP-Wiki
Upstream event: Increased, recruitment of inflammatory cells
Downstream event: Increase in inflammation

Part of:
- ERa inactivation alters AT expansion and functions and leads to insulin resistance and metabolically unhealthy obesity (AOP 493)